A KEGG ortholog group

Name of this ortholog: minor pilin subunit PapF
KEGG ortholog K12521
Symbol: papF
